Pathway figure: GLP‐1 mediated B‐cell functional enhancement and preservation
Paper: Pancreatic beta‐cell mass and function and therapeutic implications of using antidiabetic medications in type 2 diabetes. Joon Ho Moon, et al. J Diabetes Investig. 2024 Jun;15(6). PMC11143426, F1
Possible Homo sapiens genes, matched automatically to the figure's text: GCG, GLP1R, ZGLP1, ATP8A2, SLC2A2, CREB1, CREB3, CREB5, CREB3L1, CREB3L2, CREB3L3, CREB3L4, CREM, ATF1, ATF2, IRS2, PDX1, CAMP

Caption: Mechanisms of GLP‐1 mediated β‐cell functional enhancement and preservation. Activation of the glucagon‐like peptide‐1 (GLP‐1) receptor on β‐cells by endogenous GLP‐1, released from enteroendocrine L cells, leads to an increase in intracellular cyclic adenosine monophosphate (cAMP) levels. This rise in cAMP activates protein kinase A (PKA) and Exchange protein activated by cAMP (Epac), thereby enhancing insulin gene transcription mediated by the transcription factor pancreatic and duodenal homeobox 1 (PDX‐1), increasing insulin exocytosis, and promoting β‐cell proliferation. Additionally, this signaling pathway mitigates endoplasmic reticulum (ER) stress, contributing to β‐cell survival. Glucose stimulates GLP‐1 secretion through glucose transporter 2 (GLUT2)‐mediated uptake and the closure of K ATP channels, as well as the activation of enzymes involved in β‐cell glucose metabolism, thus contributing to GLP‐1's glucose‐dependent effects on insulin secretion. The figure further illustrates the downstream impact of PKA activation on the phosphorylation of cAMP response element‐binding protein (CREB) and the subsequent expression of insulin receptor substrate‐2 (IRS‐2), amplifying the insulin signaling cascade (created with BioRender.com)
